Interaction network of differentially methylated diabetic genes
Genome-wide DNA methylation analysis identifies a metabolic memory profile in patient-derived diabetic foot ulcer fibroblasts. Lara K Park, et al. Epigenetics. 2014 Oct;9(10):1339-1349. PMC4622843, Figure 4

Interaction network of differentially methylated diabetic genes. Ingenuity Pathway Analysis (IPA) was used to generate an interaction network using all the genes in our list and any first, second or third order interactions with other genes based on literature findings with specificity to the dermis, epidermis, and skin. Gray indicates genes that are differentially methylated in diabetic fibroblasts, while white represents genes that were not identified to be differentially methylated but interact with genes in our list.

Text mining of the figure suggests these Homo sapiens genes: SERPINB2, PLAU, LAMA3, EGF, TNF, MYC, COL1A2, TGFB1, COL4A2, FBN1
